Flower development
Organism: Arabidopsis thaliana. WikiPathways WP618.
Classified as: signaling pathway; signaling pathway pertinent to development

Based on a boolean genetic model of floral tissue development.

How the pathway is wired (the order is not curated; it follows the arrows of the diagram):
1. EMF1 inhibits LFY; LFY inhibits EMF1
2. EMF1 inhibits FT
3. EMF1 leads to TFL1
4. LFY <-> AP1
5. LFY leads to AG
6. LFY leads to AP3
7. LFY leads to PI
8. AP1 inhibits FUL (AGL8)
9. AP1 inhibits AG; AG inhibits AP1
10. AP1 leads to AP3
11. AP1 leads to PI
12. AP1 inhibits TFL1; TFL1 inhibits AP1
13. FUL (AGL8) leads to LFY
14. AG inhibits WUS; WUS leads to AG
15. AG leads to AP3
16. AG leads to PI
17. AP3 leads to AP3
18. AP3 leads to PI
19. PI leads to PI
20. TFL1 inhibits LFY; LFY inhibits TFL1
21. TFL1 inhibits AP2; AP2 inhibits TFL1
22. TFL1 inhibits AG
23. AP2 inhibits AG
24. FT leads to AP1
25. UFO leads to AP3
26. LUG inhibits AG
27. SEP-3 (SEP3):SEP-1 (SEP1):SEP-2 (SEP2) complex leads to AP3
28. SEP-3 (SEP3):SEP-1 (SEP1):SEP-2 (SEP2) complex leads to PI
29. CLF inhibits AG
30. B = AP3 leads to Petal
31. B = AP3 leads to Stamen
32. A = AP1 leads to Sepal
33. A = AP1 leads to Petal
34. C = AG leads to Stamen
35. C = AG leads to Carpel

Members (17): SEP3, AP1, SEP1, AP2, LUG, AG, SEP2, CLF, PI, LFY, EMF1, AP3, AGL8, UFO, WUS, FT, TFL1

Diagram labels: ABC-model
References:
- Espinosa-Soto C et al. (2004) A gene regulatory network model for cell-fate determination during Arabidopsis thaliana flower development that is robust and recovers experimental gene expression profiles. Plant Cell. PMID 15486106